Caption: TGFβ R‐Smad signalling pathway [28, 29]. LTGFβ: latent transforming growth factor β, TGFβ: transforming growth factor β. LTGFβ is activated into TGFβ. TGFβ a dimer kinase binds to Type 1 and Type 2 receptors. Once activated these receptors activate Smad proteins 2 and 3. Smad 2 and 3 then activate Smad 4 and form a complex. This protein complex translocates to the nucleus to perform gene transcription and form active chromatin. This model summarises explanation from Lichtman et al. and Demidova‐Rice et al
Paper: From Growth Factors to Structure: PDGF and TGF‐β in Granulation Tissue Formation. A Literature Review. Josiah Irma, et al. J Cell Mol Med. 2025 Jun;29(11). PMC12152372, F4
Pathway figure: TGFB R‐Smad signalling pathway [28, 29]
